glycyl-AMP (cpd25931) in ModelSEED biochemistry

formula C12H17N6O8P, charge 0, mass 404.0; SMILES Nc1ncnc2c1ncn2[C@@H]1O[C@H](COP(=O)([O-])OC(=O)C[NH3+])[C@@H](O)[C@H]1O; InChIKey HROXHMRQKGGIFT-JJNLEZRASA-N

Synonyms: (glycyl)adenylate; 5'-O-[(azaniumylacetoxy)phosphinato]adenosine; glycyl adenylate zwitterion; glycyl-5'-AMP; glycyl-adenosine 5'-phosphate zwitterion; glycyl-adenylate

MetaCyc CPD-9993; ChEBI 42626

Consumed in:
- PPi + glycyl-AMP => ATP + Glycine + H+ (rxn25528)
- ACP + glycyl-AMP <=> AMP (rxn42555)
- ACP + glycyl-AMP <=> AMP + Glycyl-glycyl-carrier-proteins (rxn44111)
- glycyl-AMP + holo-[peptidyl-carrier protein] <=> AMP + H+ + glycyl-[peptidyl-carrier protein] (rxn55109)
- glycyl-AMP + a holo [ClbJ non-ribosomal peptide synthase] <=> AMP + H+ (rxn58092)